FAK1
Gallus gallus, iPTMnet

Note: the organism is that of the substrates

Substrates (phosphorylation sites) (1):
- PXN (paxillin): Y118 (UniProt); PMID 7615549
